Bacampicillin Action Pathway (PW176932)

Organism: Escherichia coli
Category: Drug Action

Summary:
Bacampicillin is a s an ampicillin prodrug used to treat various susceptible bacterial infections in the body, such as respiratory infections and skin and subcutaneous tissue infections. Bacampicillin exhibits a bactericidal mode of action. It works by binding to and inhibiting bacterial penicillin-binding proteins (PBPs). Upon binding to PBPs, ertapenem inhibits bacterial cell wall synthesis by interfering with the lengthening and strengthening of the peptidoglycan portion of the cell wall, thereby inhibiting cell wall synthesis.

Proteins:
Penicillin-binding protein 1A (mrcA, P02918)

Compounds and other labels in the diagram:
Bacampicillin; D-Alanine; D-Aspartic acid; Penicillin; Peptide

References:
PMID 29126136, PMID 32119447